Left side:
- premithramycin B-lactone: CHEBI:234383; formula C53H72O25, charge 0; SMILES CO[C@@H]1C(O)=C(C(C)=O)OC(=O)[C@@]2(O[C@H]3C[C@@H](O[C@H]4C[C@@H](O[C@H]5C[C@](C)(O)[C@H](O)[C@@H](C)O5)[C@@H](O)[C@@H](C)O4)[C@H](O)[C@@H](C)O3)C(=O)c3c(cc4cc(O[C@H]5C[C@@H](O[C@H]6C[C@@H](O)[C@H](O)[C@@H](C)O6)[C@H](O)[C@@H](C)O5)c(C)c(O)c4c3O)C[C@@H]12
- H2O [water]: CHEBI:15377; formula H2O, charge 0; SMILES O
Right side:
- mithramycin DK: CHEBI:81906; formula C52H74O24, charge 0; SMILES CO[C@H](C(=O)[C@@H](O)C(C)=O)[C@@H]1Cc2cc3cc(O[C@H]4C[C@@H](O[C@H]5C[C@@H](O)[C@H](O)[C@@H](C)O5)[C@H](O)[C@@H](C)O4)c(C)c(O)c3c(O)c2C(=O)[C@H]1O[C@H]1C[C@@H](O[C@H]2C[C@@H](O[C@H]3C[C@](C)(O)[C@H](O)[C@@H](C)O3)[C@@H](O)[C@@H](C)O2)[C@H](O)[C@@H](C)O1
- CO2 [carbon dioxide]: CHEBI:16526; formula CO2, charge 0; SMILES O=C=O
Reaction SMILES (left to right): [H][C@@]12CC3=C/C4=C\C(O[C@H]5C[C@@H](O[C@H]6C[C@@H](O)[C@H](O)[C@@H](C)O6)[C@H](O)[C@@H](C)O5)=C(C)\C(O)=C4/C(O)=C\3C(=O)[C@]1(O[C@H]1C[C@@H](O[C@H]3C[C@@H](O[C@H]4C[C@](C)(O)[C@H](O)[C@@H](C)O4)[C@@H](O)[C@@H](C)O3)[C@H](O)[C@@H](C)O1)C(=O)OC(C(C)=O)=C(O)[C@H]2OC.[H]O[H]>>[H][C@@]1([C@H](OC)C(=O)[C@@H](O)C(C)=O)CC2=CC3=CC(O[C@H]4C[C@@H](O[C@H]5C[C@@H](O)[C@H](O)[C@@H](C)O5)[C@H](O)[C@@H](C)O4)=C(C)C(O)=C3C(O)=C2C(=O)[C@H]1O[C@H]1C[C@@H](O[C@H]2C[C@@H](O[C@H]3C[C@](C)(O)[C@H](O)[C@@H](C)O3)[C@@H](O)[C@@H](C)O2)[C@H](O)[C@@H](C)O1.O=C=O
Status: approved, chemically balanced.

Literature: PMID:16351075, PMID:19364090

These participants make up RHEA:85467: premithramycin B-lactone + H2O = mithramycin DK + CO2
Cross-references: MetaCyc RXN-13384
Comment: This reaction can occur spontaneously.
